6-O-trans-methoxy-mycolyl-beta-D-mannopyranosyl-1-phosphoheptaprenol (cpd26563) in ModelSEED biochemistry

formula C127H236O12P, charge -1, mass 1984.0; SMILES CCCCCCCCCCCCCCCCCCCCCCCCCCC(C(=O)OC[C@H]1O[C@H](OP(=O)([O-])OC/C=C(\C)CC/C=C(\C)CC/C=C(\C)CC/C=C(\C)CC/C=C(\C)CC/C=C(\C)CCC=C(C)C)[C@@H](O)[C@@H](O)[C@@H]1O)[C@H](O)CCCCCCCCCCCCCCCC1CC1C(C)CCCCCCCCCCCCCCCC(OC)C(C)CCCCCCCCCCCCCCCCCC; InChIKey GQSQYUYELIDBDZ-YFMHTUOESA-M

MetaCyc CPD1G-106

Formed in:
- C86-trans-methoxy-mycolate-pks13 + D-mannopyranosyl-1-phosphoheptaprenol <=> 6-O-trans-methoxy-mycolyl-beta-D-mannopyranosyl-1-phosphoheptaprenol + Polyketide-ACP-Proteins (rxn26610)
- C86-trans-methoxy-mycolate-pks13 + D-mannopyranosyl-1-phosphoheptaprenol <=> H+ + RH + 6-O-trans-methoxy-mycolyl-beta-D-mannopyranosyl-1-phosphoheptaprenol (rxn41971)
Consumed in:
- Trehalose 6-phosphate + 6-O-trans-methoxy-mycolyl-beta-D-mannopyranosyl-1-phosphoheptaprenol <=> D-mannopyranosyl-1-phosphoheptaprenol + 6-O-trans-methoxy-mycolyl-trehalose-6-phosphate (rxn26701)